Left side:
- 9-cis-retinoate: CHEBI:78630; formula C20H27O2, charge -1; SMILES CC1=C(/C=C/C(C)=C\C=C\C(C)=C\C(=O)[O-])C(C)(C)CCC1
- reduced [NADPH--hemoprotein reductase]: GENERIC:11964; reactive part FMNH2 (CHEBI:57618)
- O2 [dioxygen]: CHEBI:15379; formula O2, charge 0; SMILES O=O
Right side:
- 9-cis-4-hydroxyretinoate: CHEBI:139253; formula C20H27O3, charge -1; SMILES CC1=C(/C=C/C(C)=C\C=C\C(C)=C\C(=O)[O-])C(C)(C)CCC1O
- oxidized [NADPH--hemoprotein reductase]: GENERIC:11965; reactive part FMN (CHEBI:58210)
- H2O [water]: CHEBI:15377; formula H2O, charge 0; SMILES O
- H(+) [hydron]: CHEBI:15378; formula H, charge 1; SMILES [H+]
Reaction SMILES (left to right): CC1=C(/C=C/C(C)=C\C=C\C(C)=C\C(=O)[O-])C(C)(C)CCC1.CC1=C(C)C=C2C(=C1)NC1=C(NC(=O)NC1=O)N2C[C@H](O)[C@H](O)[C@H](O)COP(=O)([O-])[O-].O=O>>CC1=C(/C=C/C(C)=C\C=C\C(C)=C\C(=O)[O-])C(C)(C)CCC1O.CC1=C(C)C=C2C(=C1)/N=C1/C(=O)[N-]C(=O)N=C1N2C[C@H](O)[C@H](O)[C@H](O)COP(=O)([O-])[O-].[H]O[H].[H+]
Status: approved, chemically balanced.

Enzymes curated in Swiss-Prot (2 proteins, 2 organisms):
- Homo sapiens (Human): CYP26C1, Cytochrome P450 26C1 (Q6V0L0; physiological direction left-to-right; experimental; PMID:14532297)
- Mus musculus (Mouse): Cyp26c1, Cytochrome P450 26C1 (B2RXA7; physiological direction left-to-right; by similarity)

Literature: PMID:14532297

These participants make up RHEA:75847: 9-cis-retinoate + reduced [NADPH--hemoprotein reductase] + O2 = 9-cis-4-hydroxyretinoate + oxidized [NADPH--hemoprotein reductase] + H2O + H(+)
Gene Ontology function: GO:0016712 oxidoreductase activity, acting on paired donors, with incorporation or reduction of molecular oxygen, reduced flavin or flavoprotein as one donor, and incorporation of one atom of oxygen
Specific form of: an organic molecule + reduced [NADPH--hemoprotein reductase] + O2 = an alcohol + oxidized [NADPH--hemoprotein reductase] + H2O + H(+) (RHEA:17149)
